GALK1 (Homo sapiens): relations recorded in HumanCyc
These relations were computed from reaction records, so a cited paper may support only one of the underlying steps.

GALK1 catalyses a step that follows the step catalysed by GLA [PMID 12471562, 12694189, 15003450].